alliin
Gallus gallus, Comparative Toxicogenomics Database, MeSH C006453

Alliin results in decreased activity of protein:
- FGF2 (PMID 16351512)

Interactions in context:
- Ascorbic Acid promotes the reaction [alliin results in decreased activity of FGF2 protein] (PMID 16351512)
- Vitamin E promotes the reaction [alliin results in decreased activity of FGF2 protein] (PMID 16351512)
